MNXR150486: R09048

Reaction: 4 L-alanine + 2 H(+) + 17-Oxosparteine + 3 H2O = 4 pyruvate + 3 cadaverine
Mass and charge balanced.

The same reaction in each source database:
- KEGG R09048: 3 Cadaverine + 4 Pyruvate <=> 17-Oxosparteine + 4 L-Alanine + 3 H2O
- ModelSEED rxn15918 (R09048): 4 Pyruvate + 3 Cadaverine = 3 H2O + 4 L-Alanine + H+ + 17-Oxosparteine
